Organism: Saccharomyces cerevisiae S288C
Source: Gene Ontology annotations (SGD)

Regulated targets (1):
- TEM1 (S000004529), Ras family GTPase TEM1: target of GTPase activator activity, direct assay, PMID 12048186; target of GTPase activator activity, direct assay, PMID 18667533; target of GTPase activator activity, direct assay, PMID 25658911; target of GTPase activator activity, mutant phenotype, PMID 25658911

Protein: BUB2
Regulator gene: S000004659, Bub2p
